YDL129W (SGD:S000002287)
GO-CAM causal activity model. Organism: Saccharomyces cerevisiae S288C.

Annotated activities:
- YDL129W has no recorded biological process [no data found: GO_REF:0000015]
- YDL129W has no recorded molecular function [no data found: GO_REF:0000015]
Other statements:
- YDL129W (located in cytoplasm) [high throughput direct assay: PMID 14562095]
- YDL129W (located in nucleus) [high throughput direct assay: PMID 22842922]